Curated chemical-gene interactions, Comparative Toxicogenomics Database
Organism: Mus musculus

The compound binds to protein:
- Nos2 (PMID 21381754)

Interactions in context:
- the compound inhibits the reaction [lipopolysaccharide, Escherichia coli O111 B4 results in increased activity of NOS2 protein] (PMID 21381754)
- the compound inhibits the reaction [lipopolysaccharide, Escherichia coli O111 B4 results in increased expression of PTGS2 protein] (PMID 21381754)

Effects on cell and tissue processes:
- the compound inhibits the reaction [lipopolysaccharide, Escherichia coli O111 B4 results in increased nitric oxide biosynthetic process], in Monocytes, Macrophages, Cell Line, Tumor (PMID 21381754)

Compound: N-(3-chlorophenyl)-2-(4-((2,4-dioxothiazolidin-5-ylidene)methyl)phenoxy)acetamide (MeSH C582844)
